Pathway figure: Pathway and molecular link between diabetes and calcific aortic valve disease
Paper: Diabetes and calcific aortic valve disease: controversy of clinical outcomes in diabetes after aortic valve replacement. Feng Liu, et al. Front Endocrinol (Lausanne). 2025;16(NA). PMC12343241, F2
Automatic matches of the figure's words to Homo sapiens gene names (unchecked): LPA, ICAM1, VCAM1, LPAR1, RUNX2, RHOA, BMP2, ATF4
Automatic matches of the figure's words to Mus musculus gene names (unchecked): Il1, Lpar1, Runx2, Rhoa, Bmp2, Atf4

Caption: Pathway and molecular link between diabetes and calcific aortic valve disease. Pathological mechanism of initiation and progression of CAVD in diabetes was shown as crosstalk of various pathways. Different stimuli induced EndMT and broke the endothelial barrier, resulting in infiltration of lipoproteins and immune cells. This infiltration was accompanied by the overproduction of ROS via dysregulation of eNOS, and accumulation of NOX and MitoROS. Oxidative stress could promote the formation of OxLDL and OxPL, which induced osteogenic differentiation of VICs, and eventual bone formation. Apoptosis of VICs and subsequent diffuse calcification were induced by infiltrated macrophages, T lymphocytes and mast cells via direct interaction, activation of Ang II, and secretion TGFβ, TNFα, IL-1β, and IL-6. Increased circulating AGEs induced the pro-osteogenic reprogramming via RAGE/NF-κB/ATF4/CHOP pathway. Diffuse calcification accounted for approximately 83% of all calcification deposits, while bone formation accounted for the other 17%. LDL, low-density lipoprotein; Lp(a), lipoprotein (a); EndMT, endothelial-to-mesenchymal transition; ROS, reactive oxygen species; eNOS, endothelial nitric oxide synthase; NOX, nicotinamide adenine dinucleotide phosphate oxidase, MitoROS, mitochondria-generated ROS; OxLDL, oxidized LDL; OxPL, oxidized phospholipids; Ang, angiotensin
